MNXR104196: Chondroitin 6-sulfotransferase, Golgi apparatus

Reaction: Chondroitin sulfate D (GlcNAc6S-GlcA2S), precursor 4 + 3'-phosphoadenylyl sulfate = Chondroitin sulfate D (GlcNAc6S-GlcA2S), precursor 5 + adenosine 3',5'-bisphosphate
Not balanced or not checked.
Compounds:
- Chondroitin sulfate D (GlcNAc6S-GlcA2S), precursor 4 (MNXM10952; biggM:cs_d_pre4)
- 3'-phosphoadenylyl sulfate (MNXM1104555; chebi:58339), C10H11N5O13P2S, charge -4, SMILES NC1=NC=NC2=C1N=CN2[C@@H]1O[C@H](COP(=O)([O-])OS(=O)(=O)[O-])[C@@H](OP(=O)([O-])[O-])[C@H]1O
- Chondroitin sulfate D (GlcNAc6S-GlcA2S), precursor 5 (MNXM10953; biggM:cs_d_pre5)
- adenosine 3',5'-bisphosphate (MNXM1103458; chebi:58343), C10H11N5O10P2, charge -4, SMILES NC1=NC=NC2=C1N=CN2[C@@H]1O[C@H](COP(=O)([O-])[O-])[C@@H](OP(=O)([O-])[O-])[C@H]1O

The same reaction in each source database:
- BiGG S6T21g (Chondroitin 6-sulfotransferase, Golgi apparatus): H+ + Chondroitin sulfate D (GlcNAc6S-GlcA2S), precursor 5 + Adenosine 3',5'-bisphosphate = Chondroitin sulfate D (GlcNAc6S-GlcA2S), precursor 4 + 3'-Phosphoadenylyl sulfate
